Curated chemical-gene interactions, Comparative Toxicogenomics Database
Organism: organism not stated

The compound results in increased activity of protein:
- TRPA1 (PMID 18930858)
- TRPM8 (PMID 21128593)

Interactions in context:
- the compound binds to and results in increased activity of TRPM8 protein (PMID 18930858, 21128593, 23296101)

Compound: icilin (MeSH C490483)
